Nav1.9 voltage-gated sodium channel complex, SCN1B-SCN2B variant
Organism: Homo sapiens
Complex Portal accession: CPX-8685
Assembly: Heterotrimer

Voltage-gated sodium (Nav) channel required for the initiation and transmission of electrical impulses and carries Na+ inward across an excitable membrane. SCN11A channels are found primarily in the central nervous system.

Properties: The heterotrimeric channel consists of a single pore-forming alpha subunit, a non-covalently linked beta1 or beta3 subunit, and a covalently disulfide-linked beta2 or beta4 subunit. The alpha-subunit has 24 transmembrane segments organized into four domains, each of which contains 6 segments (S1-S6). The first four segments (S1-S4) of each domain form the voltage-sensor domain, and S5, S6 and the pore-loop between them form the central pore through which Na+ ions travel down their electrochemical gradient..The intracellular ends of the four pore-lining S6 helices form an activation gate at the intracellular surface of the membrane whilst the loop connecting domains III and IV forms an inactivation gate.

Gene Ontology: voltage-gated sodium channel complex (GO:0001518); membrane depolarization during action potential (GO:0086010); voltage-gated sodium channel activity (GO:0005248)

Components:
- SCN2B (Sodium channel regulatory subunit beta-2, UniProt O60939), 1 copy
- SCN1B (Sodium channel regulatory subunit beta-1, UniProt Q07699), 1 copy
- SCN11A (Sodium channel protein type 11 subunit alpha, UniProt Q9UI33), 1 copy

Disease: An instance of sensory peripheral neuropathy that is caused by an inherited modification of the individual's genome [MONDO:0015364].
Rhea reactions: RHEA:34963
Reactome: R-HSA-443632
Evidence: biological system reconstruction evidence based on paralogy evidence used in manual assertion (ECO:0005546)
References: PMID 22473783, PMID 22992729